Pepstatin (USAN/INN)
KEGG drug D03818

## Properties
Formula: C34H63N5O9
Exact mass: 685.4626
Mol weight: 685.89

## Efficacy
Antineoplastic, Pepsin inhibitor

## Targets
aspartic protease

## Comment
Same as: C00773

## Cross-references
CAS: 26305-03-3
PubChem: 17397905
ChEBI: 7989
LigandBox: D03818
NIKKAJI: J17.063A
